Type: protein
Organism: Homo sapiens

Curated causal relations that act on it:
- MIPOL1 (Mirror-image polydactyly gene 1 protein) up-regulates the activity of [this protein] by binding.
  Evidence (PMID 31609475; Homo sapiens): MIPOL1 protein interacts with tumor suppressor [this protein] and enhances its cellular activity
- RAP1GDS1 (Rap1 GTPase-GDP dissociation stimulator 1) up-regulates [this protein] by binding.
  Evidence (PMID 21242305; Homo sapiens): Smggds has been previously shown to activate a wide variety of small gtpases, including the ras family members rap1a, rap1b, and k-ras, as well as the rho family members cdc42, rac1, rac2, rhoa, and [this protein]
- CHEK1 (Serine/threonine-protein kinase Chk1) up-regulates the activity of [this protein] by phosphorylation at Thr173 (GVREVFEtATRAALQ), Thr175 (REVFETAtRAALQKR).
  Evidence (PMID 30297842; Homo sapiens): We identified that Thr173 and Thr175 of [this protein] was phosphorylated by Chk1 using matrix-assisted laser desorption/ionization time-of-flight mass spectrometry (MALDI-TOF-MS) (Supplementary Fig. 6f).
  Evidence (PMID 30297842; Homo sapiens): Phosphorylation of [this protein] enhances its interaction with the TSC2, and promotes its sumoylation by PIAS1, which is required for [this protein]/TSC complex to translocate to lysosomes.Phosphorylation of [this protein] enhances its interaction with the TSC We identified that Thr173 and Thr175 of [this protein] was phosphorylated by Chk1 using matrix-assisted laser desorption/ionization time-of-flight mass spectrometry (MALDI-TOF-MS) (Supplementary Fig. 6f).
- CSNK1A1 (Casein kinase I isoform alpha) down-regulates [this protein] by phosphorylation at Ser185 (ALQKRYGsQNGCINC).
  Evidence (PMID 18590726; Homo sapiens, HeLa cell): Mass spectrometry analysis demonstrates that [this protein] is monophosphorylated by ck1, in its c-terminal end, on serine 185. lastly we show that the inhibition of ck1 activates [this protein] and promotes [this protein] dependent actin fiber formation and egf-r level.
- DRAM2 (DNA damage-regulated autophagy modulator protein 2) represses the expression of [this protein] by transcriptional regulation (indirect).
  Evidence (PMID 30755245; Homo sapiens): Here, we show that DRAM2 may act as an oncogenic regulator in non-small cell lung cancer (NSCLC). Furthermore, DRAM2 overexpression increased the expression of proteins RAC1, RHOA, RHOC, ROCK1, and decreased [this protein] expression, all of which are cell migration factors.

Regulated entity: RHOB
Identifier: P62745
Protein name: Rho-related GTP-binding protein RhoB